Complex: MSL complex
Organism: Homo sapiens
Source: CORUM
Cell line: K562 cells
Purification: coimmunoprecipitation
Reference: PMID 16227571
The authors found that reduction in the levels of hMSLs and acetylation of H4 at lysine 16 are correlated with reduced transcription of some genes and with a G2/M cell cycle arrest.
Functions: nucleus; DNA topological change; protein acetylation; protein deacetylation

Subunits (4):
- KANSL1 (KAT8 regulatory NSL complex subunit 1): KAT8 regulatory NSL complex subunit 1
- KAT8 (lysine acetyltransferase 8): Histone acetyltransferase KAT8
- MSL2 (MSL complex subunit 2): E3 ubiquitin-protein ligase MSL2
- MSL3 (MSL complex subunit 3): MSL complex subunit 3
